Reactions and enzymes of one metabolic pathway
- tyrosinase (EC 1.14.18.1) [Homo sapiens TYR; Mus musculus Tyr]: L-tyrosine + O2 = dopaquinone + H2O
   note: natural substrates
   ids: MetaCyc MONOPHENOL-MONOOXYGENASE-RXN; SABIO-RK 13495,16029; BRENDA BR47370,BS413441
-  (EC SPONTANEOUS): L-Dopachrome + 3,4-Dihydroxy-L-phenylalanine <=> 2-Carboxy-2,3-dihydro-5,6-dihydroxyindole + Dopaquinone
   note: spontaneous; natural substrates
   ids: KEGG R03672; MetaCyc RXN-11369
-  (EC SPONTANEOUS): Dopaquinone <=> 2-Carboxy-2,3-dihydro-5,6-dihydroxyindole
   note: spontaneous; natural substrates
   ids: KEGG R02962; MetaCyc RXN-8483
Gene names in square brackets are Swiss-Prot proteins with that EC number.

Pathway: L-dopa and L-dopachrome biosynthesis (MetaCyc pathway; reactions matched in BKMS-react)